Class: voltage-gated ion channel

Members:
1. K2P1.1: KCNK1 (potassium two pore domain channel subfamily K member 1)
2. K2P2.1: KCNK2 (potassium two pore domain channel subfamily K member 2)
3. K2P3.1: KCNK3 (potassium two pore domain channel subfamily K member 3)
4. K2P4.1: KCNK4 (potassium two pore domain channel subfamily K member 4)
5. K2P5.1: KCNK5 (potassium two pore domain channel subfamily K member 5)
6. K2P6.1: KCNK6 (potassium two pore domain channel subfamily K member 6)
7. K2P7.1: KCNK7 (potassium two pore domain channel subfamily K member 7)
8. K2P9.1: KCNK9 (potassium two pore domain channel subfamily K member 9)
9. K2P10.1: KCNK10 (potassium two pore domain channel subfamily K member 10)
10. K2P12.1: KCNK12 (potassium two pore domain channel subfamily K member 12)
11. K2P13.1: KCNK13 (potassium two pore domain channel subfamily K member 13)
12. K2P15.1: KCNK15 (potassium two pore domain channel subfamily K member 15)
13. K2P16.1: KCNK16 (potassium two pore domain channel subfamily K member 16)
14. K2P17.1: KCNK17 (potassium two pore domain channel subfamily K member 17)
15. K2P18.1: KCNK18 (potassium two pore domain channel subfamily K member 18)

Target family: Two-pore domain potassium channels  (K2P)